MNXR97900: Endotoxin Synthesis (lauroyl transferase) (glucosediaminyl)

Reaction: KDO(2)-lipid IV(A) (glucosediaminyl) + Dodecanoyl-[acyl-carrier protein] = KDO(2)-lipid IV(A) with laurate (glucosediaminyl) + acyl carrier protein
Not balanced or not checked.
Compounds:
- KDO(2)-lipid IV(A) (glucosediaminyl) (MNXM148293; biggM:kdo2lipid4n)
- Dodecanoyl-[acyl-carrier protein] (MNXM726234; keggC:C05223), C12H23OS*, charge 0, SMILES [*]SC(=O)CCCCCCCCCCC
- KDO(2)-lipid IV(A) with laurate (glucosediaminyl) (MNXM148294; biggM:kdo2lipid4Ln)
- acyl carrier protein (named as in the source reaction)

The same reaction in each source database:
- BiGG EDTXS1N (Endotoxin Synthesis (lauroyl transferase) (glucosediaminyl)): Acyl carrier protein + KDO(2)-lipid IV(A) with laurate (glucosediaminyl) = Dodecanoyl-ACP (n-C12:0ACP) + KDO(2)-lipid IV(A) (glucosediaminyl)
